MNXR183803: glutamate--putrescine ligase

Reaction: putrescine + ATP + L-glutamate = ADP + phosphate
Not balanced or not checked.
Compounds:
- putrescine (MNXM118; chebi:326268), C4H14N2, charge 2, SMILES [NH3+]CCCC[NH3+]
- ATP (MNXM3; chebi:30616), C10H12N5O13P3, charge -4, SMILES NC1=NC=NC2=C1N=CN2[C@@H]1O[C@H](COP(=O)([O-])OP(=O)([O-])OP(=O)([O-])[O-])[C@@H](O)[C@H]1O
- L-glutamate (MNXM741173; chebi:29985), C5H8NO4, charge -1, SMILES [NH3+][C@@H](CCC(=O)[O-])C(=O)[O-]
- ADP (MNXM40333; chebi:456216), C10H12N5O10P2, charge -3, SMILES NC1=NC=NC2=C1N=CN2[C@@H]1O[C@H](COP(=O)([O-])OP(=O)([O-])[O-])[C@@H](O)[C@H]1O
- phosphate (MNXM9; chebi:43474), HO4P, charge -2, SMILES [H]OP(=O)([O-])[O-]
EC numbers: 6.3.1.11 (glutamate--putrescine ligase)

The same reaction in each source database:
- ModelSEED rxn41010: ATP + L-Glutamate + Putrescine = ADP + Phosphate + H+
